Adsorbed influenza virus vaccine (H5N1)
KEGG drug D10215

Efficacy
* Active immunization (influenza virus)

Interactions
* Drug interaction

Classification
* Anatomical Therapeutic Chemical (ATC) classification > J ANTIINFECTIVES FOR SYSTEMIC USE > J07 VACCINES > J07B VIRAL VACCINES > J07BB Influenza vaccines > J07BB01 Influenza, inactivated, whole virus
* New drug approvals in Europe [br08329.html] > European public assessment reports (EPAR) authorised medicine
* New drug approvals in Japan [br08318.html] > Drugs with new active ingredients

Comment
* Whole virion, inactivated, prepared in cell culture
* ATC code: J07BB01

Cross-references
* PubChem: 163312246
